Tisocalcitate (INN/USAN)
KEGG drug D09019

[Properties]
* Formula: C31H48O5
* Exact mass: 500.3502
* Mol weight: 500.71

[Efficacy]
* Antipsoriatic, Vitamin D receptor agonist

[Class]
* Gastrointestinal agent
* DG01607  Vitamin D derivatives

[Classification]
* Drug groups > Gastrointestinal agent > DG01607  Vitamin D derivatives

[Comment]
* Vitamin D derivative
* Treatment of plaque type psoriasis

[Cross-references]
* CAS: 156965-06-9
* PubChem: 96025702
* LigandBox: D09019
